bisphenol S
Xenopus laevis, Comparative Toxicogenomics Database, MeSH C543008

Interactions in context:
- bisphenol S binds to and affects the activity of AR.L protein (PMID 33049310)
- bisphenol S binds to and results in increased activity of ESR1.L protein (PMID 33049310)
- bisphenol S binds to and results in increased activity of ESR2.L protein (PMID 33049310)
- bisphenol S binds to and results in increased activity of THRA.L protein (PMID 33049310)
